EIF4A3: pathway-derived functional interactions
Reactome functional interaction network. Organism: Homo sapiens.

- EIF4A3 acts on [catalysis, same complex, shared input] C9ORF78, CACTIN, CASC3, CWC25, DDX41, DHX35, DHX38, DHX8, FAM32A, FAM50A, GPATCH1, LENG1, MAGOH, MAGOHB, NKAP, NSRP1, NXF1, NXF2, NXT1, PPIG, PPIL4, PPWD1, PRKRIP1, PRPF18, RBM8A, SDE2, SLU7, STEEP1, SYF2, UPF3B, WDR70, YJU2.
- EIF4A3 acts on [catalysis, shared input] CWF19L2, GCFC2, TFIP11.
- EIF4A3 acts on and is acted on by [catalysis, same complex, shared input] DHX15.
- EIF4A3 is acted on by [activation, same complex, shared input] AAAS, NDC1, NUP107, NUP133, NUP153, NUP155, NUP160, NUP188, NUP205, NUP210, NUP214, NUP35, NUP37, NUP42, NUP43, NUP50, NUP54, NUP58, NUP62, NUP85, NUP88, NUP93, NUP98, POM121, POM121C, RAE1, RANBP2, SEC13, SEH1L, TPR.
- EIF4A3 is acted on by [activation] GLE1.
- EIF4A3 is acted on by [catalysis, same complex, shared input] ACIN1, ALYREF, BUD13, CDC40, CHERP, CLP1, CNOT1, CNOT10, CNOT11, CNOT2, CNOT3, CNOT4, CNOT6, CNOT6L, CNOT7, CNOT9, CPSF6, CPSF7, DDX23, DDX39B, DDX42, DDX46, DDX5, DHX9, EFTUD2, FUS, GTF2F1, GTF2F2, HNRNPA1, HNRNPA2B1, HNRNPA3, HNRNPC, HNRNPD, HNRNPF, HNRNPH1, HNRNPH2, HNRNPK, HNRNPL, HNRNPM, HNRNPR, HNRNPU, MFAP1, MTREX, NCBP1, NCBP2, NUDT21, PCBP1, PCBP2, PCF11, PHF5A, PNN, POLR2A, POLR2B, POLR2C, POLR2D, POLR2E, POLR2F, POLR2G, POLR2H, POLR2I, POLR2J, POLR2K, POLR2L, PQBP1, PRPF6, PRPF8, PTBP1, PUF60, RBM10, RBM17, RBMX, RBMX2, RNPS1, SAP18, SF3A1, SF3A2, SF3A3, SF3B1, SF3B2, SF3B3, SF3B4, SF3B5, SF3B6, SMNDC1, SNIP1, SNRNP200, SNRNP40, SNRPA1, SNRPB, SNRPB2, SNRPD1, SNRPD2, SNRPD3, SNRPE, SNRPF, SNRPG, SNRPN, SRRM1, SRRM2, SRRT, SRSF1, SRSF10, SRSF11, SRSF12, SRSF2, SRSF3, SRSF4, SRSF5, SRSF6, SRSF7, SRSF8, SRSF9, TNKS1BP1, TRA2B, TXNL4A, U2AF1, U2AF1L4, U2AF2, U2SURP, WBP11, YBX1.
- EIF4A3 is acted on by [catalysis, shared input] IK, PRPF38A, SMU1, TCERG1, UBL5, WBP4, ZMAT2.
- EIF4A3 is acted on by [catalysis] CNOT8, PAN2, PAN3, PARN, TUT4, TUT7.
- EIF4A3 is acted on by [expression control] TAF1.
- EIF4A3 is functionally linked, without direction, to [same complex, shared input] AQR, BCAS2, BTG4, BUD31, CCDC12, CDC5L, CHTOP, CRNKL1, CTNNBL1, CWC15, CWC22, CWC27, DDX39A, DHX16, DIS3L2, EIF4G1, ETF1, FAU, GPKOW, GSPT1, GSPT2, HSPA8, ISY1, PABPC1, PABPN1, PABPN1L, PLRG1, POLDIP3, PPIE, PPIL1, PPIL2, PPIL3, PPP2CA, PPP2R1A, PPP2R2A, PRCC, PRPF19, RBM22, RNF113A, RPL10, RPL10A, RPL11, RPL12, RPL13, RPL13A, RPL14, RPL15, RPL17, RPL18, RPL18A, RPL19, RPL21, RPL22, RPL23, RPL23A, RPL24, RPL26, RPL27, RPL27A, RPL28, RPL29, RPL3, RPL30, RPL31, RPL32, RPL34, RPL35, RPL35A, RPL36, RPL36A, RPL37, RPL37A, RPL38, RPL39, RPL4, RPL41, RPL5, RPL6, RPL7, RPL7A, RPL8, RPL9, RPLP0, RPLP1, RPLP2, RPS10, RPS11, RPS12, RPS13, RPS14, RPS15, RPS15A, RPS16, RPS17, RPS18, RPS19, RPS2, RPS20, RPS21, RPS23, RPS24, RPS25, RPS26, RPS27, RPS27A, RPS28, RPS29, RPS3, RPS3A, RPS4X, RPS4Y1, RPS5, RPS6, RPS7, RPS8, RPS9, RPSA, SARNP, SMG1, SMG5, SMG6, SMG7, SMG8, SMG9, SNW1, THOC1, THOC2, THOC3, THOC5, THOC6, THOC7, UBA52, UPF1, XAB2, ZC3H11A, ZNF830.
- EIF4A3 is functionally linked, without direction, to [same complex] CCAR1, CD2BP2, CPSF1, CPSF2, CPSF3, CPSF4, CSTF1, CSTF2, CSTF2T, CSTF3, DNAJC8, EIF4B, EIF4E, EIF4E3, EIF4G2, EIF4G3, ELAVL1, ELAVL2, FIP1L1, HNRNPA0, HNRNPUL1, PAIP1, PAPOLA, RBM5, SUGP1, SYMPK, UPF2, UPF3A, WDR33.
- EIF4A3 is functionally linked, without direction, to [shared input] ARIH1, DCP1A, EIF4E2, HERC5, ISG15, PNRC2, UBE2L6.